Organism: Saccharomyces cerevisiae S288C

Transport:
L-Aspartic acid: Mitochondrial Matrix => Cytosol; transporter in Mitochondrial Inner Membrane

Function:
Calcium-dependent mitochondrial aspartate and glutamate carrier. Transport of glutamate in mitochondria is required for mitochondrial transamination reactions and ornithine synthesis. Plays also a role in malate-aspartate NADH shuttle, which is critical for growth on acetate and fatty acids.

Enzyme or complex: Aspartate-glutamate carrier, mitochondrial (Mitochondrial aspartate-glutamate transporter AGC1, AGC1, UniProt Q12482)